Organism: Staphylococcus aureus (strain COL)

Sub-pathway: NH(3) and pyruvate from L-alanine
Step 1 of 1: Alanine dehydrogenase 1, gene ald1 (SACOL1478), UniProt Q5HFY4, EC 1.4.1.1
  L-alanine + NAD(+) + H2O = pyruvate + NH4(+) + NADH + H(+) [RHEA:18405]
Step 1 of 1: Alanine dehydrogenase 2, gene ald2 (SACOL1758), UniProt Q5HF65, EC 1.4.1.1
  L-alanine + NAD(+) + H2O = pyruvate + NH4(+) + NADH + H(+) [RHEA:18405]
  Function: May play a role in cell wall synthesis as L-alanine is an important constituent of the peptidoglycan layer.

Pathway: L-alanine degradation via dehydrogenase pathway (amino-acid degradation) in Staphylococcus aureus (strain COL).
